Alzheimer disease-amyloid secretase pathway
Source: PANTHER, through Pathway Commons. Organism: Homo sapiens.
Genes (57): ADAM10, ADAM17, ADAM9, APBA1, APBA2, APBA3, APH1B, APP, BACE1, BACE2, CACNA1C, CACNA1D, CACNA1F, CACNA1S, CACNB1, CACNB2, CHRFAM7A, CHRM1, CHRM2, CHRM3, CHRM4, CHRM5, CHRNA7, KAT5, KLC1, KLC2, KLC3, KLC4, MAPK1, MAPK10, MAPK11, MAPK12, MAPK13, MAPK14, MAPK15, MAPK3, MAPK4, MAPK6, MAPK7, MAPK8, MAPK9, NCSTN, PKN1, PKN2, PKN3, PRKCA, PRKCB, PRKCD, PRKCE, PRKCG, PRKCH, PRKCI, PRKCQ, PRKCZ, PSEN1, PSEN2, PSENEN
Small molecules (1): cholesterol
Pathway Commons derived these pairs by rule from the database's reactions. Any PMIDs belong to those reactions, and may not test the pair.

Relations between its molecules:
cholesterol affects APP.
ADAM10 changes the state of APP [PMID 10097139, 20676056, 28223920, 28367112].
Each of ADAM17, ADAM9 changes the state of APP.
Each of APH1B, NCSTN, PSENEN changes the state of APP [PMID 10423252, 11847218, 12011466, 12515826, 12829747, 16174740 and 3 more].
APP changes the state of CACNA1C, CACNA1D, CACNA1F, CACNA1S, CACNB1, CACNB2.
BACE1 changes the state of APP [PMID 23041113, 25523424, 27474742]; KLC1, KLC2, KLC3, KLC4.
BACE2 changes the state of APP, KLC1, KLC2, KLC3, KLC4.
CHRFAM7A changes the state of CACNA1C, CACNA1D, CACNA1F, CACNA1S, CACNB1, CACNB2, MAPK1, MAPK10, MAPK11, MAPK12, MAPK13, MAPK14, MAPK15, MAPK3, MAPK4, MAPK6, MAPK7, MAPK8, MAPK9.
Each of CHRM1, CHRM2, CHRM3, CHRM4, CHRM5 changes the state of PKN1, PKN2, PKN3, PRKCA, PRKCB, PRKCD, PRKCE, PRKCG, PRKCH, PRKCI, PRKCQ, PRKCZ.
CHRNA7 changes the state of CACNA1C, CACNA1D, CACNA1F, CACNA1S, CACNB1, CACNB2, MAPK10, MAPK11, MAPK12, MAPK13, MAPK14, MAPK15, MAPK4, MAPK6, MAPK7, MAPK8, MAPK9; MAPK1, MAPK3 [PMID 18448488].
Each of PKN1, PKN2, PKN3, PRKCB, PRKCG, PRKCH, PRKCI, PRKCQ, PRKCZ changes the state of ADAM17.
Each of PRKCA, PRKCD, PRKCE changes the state of ADAM17 [PMID 12058067, 18187448, 18722532, 20188673, 21570469, 21586567 and 13 more].
PSEN1 changes the state of APP [PMID 12011466, 12805356, 15699049, 16266835, 16325427, 16404590 and 7 more].
PSEN2 changes the state of APP [PMID 12011466].
Each of APH1B, NCSTN, PSEN1, PSEN2, PSENEN controls transport of APP.
Each of BACE1, BACE2 controls transport of KLC1, KLC2, KLC3, KLC4.
Found in complexes with one another: APBA1, APP.
Found in complexes with one another: APBA2, APP.
Found in complexes with one another: APBA3, APP.
Found in complexes with one another: APP, CHRFAM7A.
Found in complexes with one another: APP, CHRNA7.
Found in complexes with one another: APP, KAT5 [PMID 11441186].
Found in complexes with one another: APP, KLC1.
Found in complexes with one another: APP, KLC2.
Found in complexes with one another: APP, KLC3.
Found in complexes with one another: APP, KLC4.
Found in complexes with one another: APH1B, NCSTN, PSEN1, PSEN2, PSENEN [PMID 10206645, 12297508, 12740439, 12794186, 14681455, 15274632 and 5 more].